Organism: Sarcophaga bullata (Grey flesh fly) (Neobellieria bullata)

Sub-pathway: D-ribulose 5-phosphate from D-glucose 6-phosphate (oxidative stage)
Step 1 of 3: Glucose-6-phosphate 1-dehydrogenase, gene ZW, UniProt Q25537, EC 1.1.1.49
  D-glucose 6-phosphate + NADP(+) => 6-phospho-D-glucono-1,5-lactone + NADPH + H(+) [RHEA:15841]
  Location: Cytoplasm, cytosol
  Evidence for the pathway: by similarity

Pathway: pentose phosphate pathway (carbohydrate degradation) in Sarcophaga bullata (Grey flesh fly) (Neobellieria bullata).
